Organism: Mus musculus
Source: CORUM
Cell line: Hippocampal cells
Purification: coimmunoprecipitation; pull down
Reference: PMID 29515177

Subunits (2):
- Gria2 (glutamate receptor, ionotropic, AMPA2 (alpha 2)): Glutamate receptor 2
- Cttn (cortactin): Src substrate cortactin

Complex: Ctnn-Glua2 complex
Cortactin binds directly to a membrane-proximal region of GluA2, and this interaction is required for GluA2-dependent AMPAR recycling under basal conditions. Mutant cortactin that does not bind GluA2 causes lysosomal targeting and degradation of GluA2/A3-containing AMPARs, and a consequent reduction in surface and synaptic GluA2, which occludes subsequent induction of hippocampal LTD (Long-Term Depression ) (PMID:29515177).
Functions: regulation of alpha-amino-3-hydroxy-5-methyl-4-isoxazole propionate selective glutamate receptor activity
